A compound

Properties:
Formula: C43H68N7O17P3S
Exact mass: 1079.3605
Mol weight: 1080.02

Reactions:
this compound + Acetyl-CoA <=> CoA + (6Z,9Z,12Z,15Z,18Z)-3-Oxotetracosapentaenoyl-CoA (R07953, EC 2.3.1.16, 2.3.1.176)

Pathways:
Biosynthesis of unsaturated fatty acids (map01040)
Metabolic pathways (map01100)
Fatty acid metabolism (map01212)

Modules:
beta-Oxidation, peroxisome, VLCFA (M00861)

Classification:
Lipids > FA  Fatty acyls > FA07 Fatty esters > FA0705 Fatty acyl CoAs

This compound is (4Z,7Z,10Z,13Z,16Z)-Docosapentaenoyl-CoA.
KEGG compound C16173

Cross-references:
PubChem: 47205483
LIPIDMAPS: LMFA07050043
NIKKAJI: J2.798.509B
